Chek2 (checkpoint kinase 2)
Mus musculus, PhosphoSitePlus regulatory sites

Protein type: EC 2.7.11.1; KINASE; Kinase, protein; Protein kinase, CAMK; Protein kinase, Ser/Thr (non-receptor); Tumor suppressor
UniProt: Q9Z265

Modified sites with a known effect (1):
- T391 phosphorylation: LMRTLCGtPTYLAPE | domain Pkinase | process: DNA repair, induced; apoptosis, induced | PMID 35663228
